Organism: Homo sapiens
Source: DisGeNet, disease

Members (4):
1. CALR, JAK2, MPL, TET2

Category: Myelofibrosis